Deleted entry
EC 1.14.14.2
Class: Oxidoreductases > Acting on paired donors, with incorporation or reduction of molecular oxygen > With reduced flavin or flavoprotein as one donor, and incorporation of one atom of oxygen into the other donor

## Comment
- Deleted entry: benzopyrene 3-monooxygenase. Now included with EC 1.14.14.1 unspecific monooxygenase

## History
- EC 1.14.14.2 created 1972, deleted 1976
